Curated chemical-gene interactions, Comparative Toxicogenomics Database
Organism: Rattus norvegicus

The compound results in increased expression of mRNA:
- Akr7a3, Aldh1a1, Cyp1a1, Cyp1a2, Cyp1b1, Cyp2b15, Cyp3a2, Cyp3a18, Cyp3a23-3a1, Ephx1, Gsta2, Gsta4, Gstm2, Gsta5, Gstm1, Gstp1, Nox4, Nqo1, Ugt1a1 (PMID 19695238)
- Gstt1 (PMID 9794803)

The compound results in increased expression of protein:
- Akr7a3, Gsta3, Gstm1, Gstp1 (PMID 8198522)
- Gsta4, Gstm3, Gstt1 (PMID 9794803)
- Gsta5 (PMID 1637297)

The compound results in increased activity of protein:
- Akr7a3, Gsta5 (PMID 9328168)
- Cyp1a1 (PMID 16906435)
- Nqo1 (PMID 16045903)

The compound results in decreased activity of protein:
- Alox5 (PMID 3928952)

Interactions in context:
- the compound inhibits the reaction [Methylcholanthrene results in increased activity of CYP1A1 protein] (PMID 16906435)
- the compound promotes the reaction [GSTA5 protein affects the metabolism of aflatoxin B1-2,3-oxide] (PMID 8198522)
- the compound results in increased expression of and results in increased activity of GSTA5 protein (PMID 8198522)
- the compound promotes the reaction [Methylcholanthrene results in increased activity of NQO1 protein] (PMID 16906435)
- Methylcholanthrene promotes the reaction [the compound results in increased activity of NQO1 protein] (PMID 16906435)

Effects on cell and tissue processes:
- the compound results in increased glutathione transferase activity, in Liver (PMID 9794803)
- [the compound results in increased glutathione transferase activity] which results in increased metabolism of Ethylene Dibromide, in Liver (PMID 9794803)
- [the compound results in increased glutathione transferase activity] which results in increased metabolism of Methylene Chloride, in Liver (PMID 9794803)

Compound: Ethoxyquin (MeSH D005015)
